an inositol-1-phospho-N-(2-hydroxyacyl)-4R-hydroxysphingoid base (cpd40492) in ModelSEED biochemistry

formula C12H21NO13PR2, charge -1; SMILES *C(O)C(=O)N[C@@H](COP(=O)([O-])O[C@@H]1[C@H](O)[C@H](O)[C@@H](O)[C@H](O)[C@H]1O)[C@H](O)[C@@H](*)O

Synonyms: IPC-C(1-); inositol-P-ceramide-C(1-)

ChEBI 74596

Consumed in:
- GDP-mannose + an inositol-1-phospho-N-(2-hydroxyacyl)-4R-hydroxysphingoid base <=> GDP + a mannosylinositol-1-phospho-N-(2-hydroxyacyl)-4R-hydroxysphingoid base (rxn53915)
- GDP-mannose + an inositol-1-phospho-N-(2-hydroxyacyl)-4R-hydroxysphingoid base <=> GDP + H+ + an alpha-D-mannosylinositol-1-phospho-N-(2-hydroxyacyl)-4R-hydroxysphingoid base (rxn56067)